Diazinon
Gallus gallus, Comparative Toxicogenomics Database, MeSH D003976

Diazinon affects the expression of mRNA:
- ACHE, CHAT (PMID 16207942)

Diazinon results in increased expression of mRNA:
- CHRM2, CHRM3 (PMID 16207942)

Diazinon results in decreased activity of protein:
- ACHE (PMID 10509429)

Diazinon affects the activity of protein:
- BCHE (PMID 16207942)
